MIBiG BGC0001621: imizoquin A, imizoquin B, imizoquin C, imizoquin D and 2 more

Organism: Aspergillus flavus NRRL3357 (NCBI taxon 332952)
Biosynthetic class: NRPS, Type I
Locus: NW_002477244.1, positions 25905-53073
Annotation: completeness unknown, quality questionable.

Compounds
imizoquin A: C28H30N4O9, 566.6000 Da; SMILES CC(C[C@@H](C(=O)O)NC(=O)C1CC2=C([C@@H]3N1C(=O)[C@@H](N3)CC4=CNC5=CC=CC=C54)C(=O)C(=C(C2=O)O)OC)CO; database ids pubchem:146684532
imizoquin B: C28H30N4O10, 582.6000 Da; SMILES COC1=C(C(=O)C2=C(C1=O)[C@H]3N[C@H](C(=O)N3C(C2)C(=O)N[C@@H](CC(CO)CO)C(=O)O)CC4=CNC5=CC=CC=C54)O; database ids pubchem:146684533
imizoquin C: C28H32N4O10, 584.6000 Da; SMILES COC1=C(C2=C(CC(N3[C@@H]2N[C@H](C3=O)CC4=CNC5=CC=CC=C54)C(=O)N[C@@H](CC(CO)CO)C(=O)O)C(=C1O)O)O; database ids pubchem:146684534
imizoquin D: C28H28N4O10, 580.5000 Da; SMILES COC1=C(C2=C(CC(N3C2=NC(=C3O)C=C4C=NC5=CC=CC=C54)C(=O)N[C@@H](CC(CO)CO)C(=O)O)C(=C1O)O)O; database ids pubchem:146684535
TMC-2A: C28H34N4O9, 570.2326 Da; SMILES COC1=C(O)C=C2C[C@H](N(CC2=C1O)C(=O)[C@@H](N)CC1=CNC2=CC=CC=C12)C(=O)N[C@@H](CC(CO)CO)C(O)=O; database ids npatlas:NPA02280
TMC-2B: C28H34N4O8, 554.2377 Da; SMILES COC1=C(O)C=C2C[C@H](N(CC2=C1O)C(=O)[C@@H](N)CC1=CNC2=C1C=CC=C2)C(=O)N[C@@H](CC(C)CO)C(O)=O; database ids npatlas:NPA02350

Genes, in cluster order
AFLA_064240 (XP_002379984.1; 2074 aa, - strand): nonribosomal peptide synthase, putative. predicted role: biosynthetic; domain order AMP-binding - PP-binding - Condensation_DCL - AMP-binding - PCP
AFLA_064250 (XP_002379985.1; 223 aa, + strand): phenol 2-monooxygenase, putative
AFLA_064260 (XP_002379986.1; 406 aa, - strand): oligopeptide transporter, putative
AFLA_064270 (XP_002379987.1; 364 aa, + strand): gibberellin 2-oxidase, putative. predicted role: biosynthetic, additional; domains 2OG-FeII_Oxy
AFLA_064280 (XP_002379988.1; 369 aa, + strand): N-methyltransferase, putative
AFLA_064290 (XP_002379989.1; 247 aa, - strand): O-methyltransferase, putative. predicted role: biosynthetic, additional; domains Methyltransf_3, PCMT
AFLA_064300 (XP_002379990.1; 478 aa, - strand): fructosyl amino acid oxidase, putative. predicted role: biosynthetic, additional; domains DAO
AFLA_064310 (XP_002379991.1; 105 aa, + strand): hypothetical protein
AFLA_064320 (XP_002379992.1; 510 aa, + strand): oligopeptide transporter, putative. predicted role: biosynthetic, additional; domains 2OG-FeII_Oxy
AFLA_064330 (XP_002379993.1; 551 aa, - strand): conserved hypothetical protein

Assembly line
Modules named Unk have no recorded position, so they may be out of order or listed twice.
Module Unk01 on AFLA_064240 (NRPS type1): adenylation selecting tryptophan [Sequence-based prediction; Structure-based inference; Mass spectrometry]
Module Unk02 on AFLA_064240 (NRPS type1): adenylation selecting tyrosine [Sequence-based prediction; Structure-based inference; Mass spectrometry]

References: PMID 29182847